Taz1p (UniProt N1NWI7) (part 9 of 35)

Organism: Saccharomyces cerevisiae S288C

Reactions:
2-MLCL(16:0/16:0/16:0/0:0) => CL(12:0/15:1(9Z)/15:1(11Z)/24:1(11Z))
2-MLCL(16:0/16:0/16:0/0:0) => CL(12:0/15:1(9Z)/15:1(11Z)/24:1(9Z))
2-MLCL(16:0/16:0/16:0/0:0) => CL(12:0/15:1(9Z)/15:1(11Z)/26:0)
2-MLCL(16:0/16:0/16:0/0:0) => CL(12:0/15:1(9Z)/15:1(11Z)/26:1(11Z))
2-MLCL(16:0/16:0/16:0/0:0) => CL(12:0/15:1(9Z)/15:1(11Z)/26:1(9Z))
2-MLCL(16:0/16:0/16:0/0:0) => CL(12:0/15:1(9Z)/15:1(11Z)/28:0)
2-MLCL(16:0/16:0/16:0/0:0) => CL(12:0/15:1(9Z)/15:1(11Z)/28:1(11Z))
2-MLCL(16:0/16:0/16:0/0:0) => CL(12:0/15:1(9Z)/15:1(11Z)/28:1(9Z))
2-MLCL(16:0/16:0/16:0/0:0) => CL(12:0/15:1(9Z)/15:1(11Z)/30:0)
2-MLCL(12:0/15:1(9Z)/15:1(9Z)/0:0) => CL(12:0/15:1(9Z)/15:1(9Z)/18:0)
2-MLCL(12:0/15:1(9Z)/15:1(9Z)/0:0) => CL(12:0/15:1(9Z)/15:1(9Z)/18:1(11Z))
2-MLCL(12:0/15:1(9Z)/15:1(9Z)/0:0) => CL(12:0/15:1(9Z)/15:1(9Z)/18:1(9Z))
2-MLCL(12:0/15:1(9Z)/15:1(9Z)/0:0) => CL(12:0/15:1(9Z)/15:1(9Z)/20:0)
2-MLCL(12:0/15:1(9Z)/15:1(9Z)/0:0) => CL(12:0/15:1(9Z)/15:1(9Z)/20:1(11Z))
2-MLCL(12:0/15:1(9Z)/15:1(9Z)/0:0) => CL(12:0/15:1(9Z)/15:1(9Z)/20:1(13Z))
2-MLCL(12:0/15:1(9Z)/15:1(9Z)/0:0) => CL(12:0/15:1(9Z)/15:1(9Z)/22:0)
2-MLCL(12:0/15:1(9Z)/15:1(9Z)/0:0) => CL(12:0/15:1(9Z)/15:1(9Z)/22:1(11Z))
2-MLCL(12:0/15:1(9Z)/15:1(9Z)/0:0) => CL(12:0/15:1(9Z)/15:1(9Z)/22:1(9Z))
2-MLCL(12:0/15:1(9Z)/15:1(9Z)/0:0) => CL(12:0/15:1(9Z)/15:1(9Z)/24:0)
2-MLCL(12:0/15:1(9Z)/15:1(9Z)/0:0) => CL(12:0/15:1(9Z)/15:1(9Z)/24:1(11Z))
2-MLCL(12:0/15:1(9Z)/15:1(9Z)/0:0) => CL(12:0/15:1(9Z)/15:1(9Z)/24:1(9Z))
2-MLCL(12:0/15:1(9Z)/15:1(9Z)/0:0) => CL(12:0/15:1(9Z)/15:1(9Z)/26:0)
2-MLCL(12:0/15:1(9Z)/15:1(9Z)/0:0) => CL(12:0/15:1(9Z)/15:1(9Z)/26:1(11Z))
2-MLCL(12:0/15:1(9Z)/15:1(9Z)/0:0) => CL(12:0/15:1(9Z)/15:1(9Z)/26:1(9Z))
2-MLCL(12:0/15:1(9Z)/15:1(9Z)/0:0) => CL(12:0/15:1(9Z)/15:1(9Z)/28:0)
2-MLCL(12:0/15:1(9Z)/15:1(9Z)/0:0) => CL(12:0/15:1(9Z)/15:1(9Z)/28:1(11Z))
2-MLCL(12:0/15:1(9Z)/15:1(9Z)/0:0) => CL(12:0/15:1(9Z)/15:1(9Z)/28:1(9Z))
2-MLCL(12:0/15:1(9Z)/15:1(9Z)/0:0) => CL(12:0/15:1(9Z)/15:1(9Z)/30:0)
2-MLCL(12:0/15:1(9Z)/16:0/0:0) => CL(12:0/15:1(9Z)/16:0/23:1(11Z))
2-MLCL(12:0/15:1(9Z)/16:0/0:0) => CL(12:0/15:1(9Z)/16:0/23:1(9Z))
2-MLCL(12:0/15:1(9Z)/16:0/0:0) => CL(12:0/15:1(9Z)/16:0/25:0)
2-MLCL(12:0/15:1(9Z)/16:0/0:0) => CL(12:0/15:1(9Z)/16:0/25:1(11Z))
2-MLCL(12:0/15:1(9Z)/16:0/0:0) => CL(12:0/15:1(9Z)/16:0/25:1(9Z))
2-MLCL(12:0/15:1(9Z)/16:0/0:0) => CL(12:0/15:1(9Z)/16:0/27:0)
2-MLCL(12:0/15:1(9Z)/16:0/0:0) => CL(12:0/15:1(9Z)/16:0/27:1(11Z))
2-MLCL(12:0/15:1(9Z)/16:0/0:0) => CL(12:0/15:1(9Z)/16:0/27:1(9Z))
2-MLCL(12:0/15:1(9Z)/16:0/0:0) => CL(12:0/15:1(9Z)/16:0/29:0)
2-MLCL(16:0/16:0/16:0/0:0) => CL(12:0/15:1(9Z)/16:1(11Z)/23:1(11Z))
2-MLCL(16:0/16:0/16:0/0:0) => CL(12:0/15:1(9Z)/16:1(11Z)/23:1(9Z))
2-MLCL(16:0/16:0/16:0/0:0) => CL(12:0/15:1(9Z)/16:1(11Z)/25:0)
2-MLCL(16:0/16:0/16:0/0:0) => CL(12:0/15:1(9Z)/16:1(11Z)/25:1(11Z))
2-MLCL(16:0/16:0/16:0/0:0) => CL(12:0/15:1(9Z)/16:1(11Z)/25:1(9Z))
2-MLCL(16:0/16:0/16:0/0:0) => CL(12:0/15:1(9Z)/16:1(11Z)/27:0)
2-MLCL(16:0/16:0/16:0/0:0) => CL(12:0/15:1(9Z)/16:1(11Z)/27:1(11Z))
2-MLCL(16:0/16:0/16:0/0:0) => CL(12:0/15:1(9Z)/16:1(11Z)/27:1(9Z))
2-MLCL(16:0/16:0/16:0/0:0) => CL(12:0/15:1(9Z)/16:1(11Z)/29:0)
2-MLCL(12:0/15:1(9Z)/16:1(9Z)/0:0) => CL(12:0/15:1(9Z)/16:1(9Z)/23:1(11Z))
2-MLCL(12:0/15:1(9Z)/16:1(9Z)/0:0) => CL(12:0/15:1(9Z)/16:1(9Z)/23:1(9Z))
2-MLCL(12:0/15:1(9Z)/16:1(9Z)/0:0) => CL(12:0/15:1(9Z)/16:1(9Z)/25:0)
2-MLCL(12:0/15:1(9Z)/16:1(9Z)/0:0) => CL(12:0/15:1(9Z)/16:1(9Z)/25:1(11Z))
2-MLCL(12:0/15:1(9Z)/16:1(9Z)/0:0) => CL(12:0/15:1(9Z)/16:1(9Z)/25:1(9Z))
2-MLCL(12:0/15:1(9Z)/16:1(9Z)/0:0) => CL(12:0/15:1(9Z)/16:1(9Z)/27:0)
2-MLCL(12:0/15:1(9Z)/16:1(9Z)/0:0) => CL(12:0/15:1(9Z)/16:1(9Z)/27:1(11Z))
2-MLCL(12:0/15:1(9Z)/16:1(9Z)/0:0) => CL(12:0/15:1(9Z)/16:1(9Z)/27:1(9Z))
2-MLCL(12:0/15:1(9Z)/16:1(9Z)/0:0) => CL(12:0/15:1(9Z)/16:1(9Z)/29:0)
2-MLCL(12:0/15:1(9Z)/18:0/0:0) => CL(12:0/15:1(9Z)/18:0/23:1(11Z))
2-MLCL(12:0/15:1(9Z)/18:0/0:0) => CL(12:0/15:1(9Z)/18:0/23:1(9Z))
2-MLCL(12:0/15:1(9Z)/18:0/0:0) => CL(12:0/15:1(9Z)/18:0/25:0)
2-MLCL(12:0/15:1(9Z)/18:0/0:0) => CL(12:0/15:1(9Z)/18:0/25:1(11Z))
2-MLCL(12:0/15:1(9Z)/18:0/0:0) => CL(12:0/15:1(9Z)/18:0/25:1(9Z))
2-MLCL(12:0/15:1(9Z)/18:0/0:0) => CL(12:0/15:1(9Z)/18:0/27:0)
2-MLCL(12:0/15:1(9Z)/18:0/0:0) => CL(12:0/15:1(9Z)/18:0/27:1(11Z))
2-MLCL(12:0/15:1(9Z)/18:0/0:0) => CL(12:0/15:1(9Z)/18:0/27:1(9Z))
2-MLCL(16:0/16:0/16:0/0:0) => CL(12:0/15:1(9Z)/18:1(11Z)/23:1(11Z))
2-MLCL(16:0/16:0/16:0/0:0) => CL(12:0/15:1(9Z)/18:1(11Z)/23:1(9Z))
2-MLCL(16:0/16:0/16:0/0:0) => CL(12:0/15:1(9Z)/18:1(11Z)/25:0)
2-MLCL(16:0/16:0/16:0/0:0) => CL(12:0/15:1(9Z)/18:1(11Z)/25:1(11Z))
2-MLCL(16:0/16:0/16:0/0:0) => CL(12:0/15:1(9Z)/18:1(11Z)/25:1(9Z))
2-MLCL(16:0/16:0/16:0/0:0) => CL(12:0/15:1(9Z)/18:1(11Z)/27:0)
2-MLCL(16:0/16:0/16:0/0:0) => CL(12:0/15:1(9Z)/18:1(11Z)/27:1(11Z))
2-MLCL(16:0/16:0/16:0/0:0) => CL(12:0/15:1(9Z)/18:1(11Z)/27:1(9Z))
2-MLCL(12:0/15:1(9Z)/18:1(9Z)/0:0) => CL(12:0/15:1(9Z)/18:1(9Z)/23:1(11Z))
2-MLCL(12:0/15:1(9Z)/18:1(9Z)/0:0) => CL(12:0/15:1(9Z)/18:1(9Z)/23:1(9Z))
2-MLCL(12:0/15:1(9Z)/18:1(9Z)/0:0) => CL(12:0/15:1(9Z)/18:1(9Z)/25:0)
2-MLCL(12:0/15:1(9Z)/18:1(9Z)/0:0) => CL(12:0/15:1(9Z)/18:1(9Z)/25:1(11Z))
2-MLCL(12:0/15:1(9Z)/18:1(9Z)/0:0) => CL(12:0/15:1(9Z)/18:1(9Z)/25:1(9Z))
2-MLCL(12:0/15:1(9Z)/18:1(9Z)/0:0) => CL(12:0/15:1(9Z)/18:1(9Z)/27:0)
2-MLCL(12:0/15:1(9Z)/18:1(9Z)/0:0) => CL(12:0/15:1(9Z)/18:1(9Z)/27:1(11Z))
2-MLCL(12:0/15:1(9Z)/18:1(9Z)/0:0) => CL(12:0/15:1(9Z)/18:1(9Z)/27:1(9Z))
2-MLCL(16:0/16:0/16:0/0:0) => CL(12:0/15:1(9Z)/20:0/23:1(11Z))
2-MLCL(16:0/16:0/16:0/0:0) => CL(12:0/15:1(9Z)/20:0/23:1(9Z))
2-MLCL(16:0/16:0/16:0/0:0) => CL(12:0/15:1(9Z)/20:0/25:0)
2-MLCL(16:0/16:0/16:0/0:0) => CL(12:0/15:1(9Z)/20:0/25:1(11Z))
2-MLCL(16:0/16:0/16:0/0:0) => CL(12:0/15:1(9Z)/20:0/25:1(9Z))
2-MLCL(16:0/16:0/16:0/0:0) => CL(12:0/15:1(9Z)/20:1(11Z)/23:1(11Z))
2-MLCL(16:0/16:0/16:0/0:0) => CL(12:0/15:1(9Z)/20:1(11Z)/23:1(9Z))
2-MLCL(16:0/16:0/16:0/0:0) => CL(12:0/15:1(9Z)/20:1(11Z)/25:0)
2-MLCL(16:0/16:0/16:0/0:0) => CL(12:0/15:1(9Z)/20:1(11Z)/25:1(11Z))
2-MLCL(16:0/16:0/16:0/0:0) => CL(12:0/15:1(9Z)/20:1(11Z)/25:1(9Z))
2-MLCL(16:0/16:0/16:0/0:0) => CL(12:0/15:1(9Z)/20:1(13Z)/23:1(11Z))
2-MLCL(16:0/16:0/16:0/0:0) => CL(12:0/15:1(9Z)/20:1(13Z)/23:1(9Z))
2-MLCL(16:0/16:0/16:0/0:0) => CL(12:0/15:1(9Z)/20:1(13Z)/25:0)
2-MLCL(16:0/16:0/16:0/0:0) => CL(12:0/15:1(9Z)/20:1(13Z)/25:1(11Z))
2-MLCL(16:0/16:0/16:0/0:0) => CL(12:0/15:1(9Z)/20:1(13Z)/25:1(9Z))
2-MLCL(16:0/16:0/16:0/0:0) => CL(12:0/15:1(9Z)/22:0/23:1(11Z))
2-MLCL(16:0/16:0/16:0/0:0) => CL(12:0/15:1(9Z)/22:0/23:1(9Z))
2-MLCL(16:0/16:0/16:0/0:0) => CL(12:0/15:1(9Z)/22:1(11Z)/23:1(11Z))
2-MLCL(16:0/16:0/16:0/0:0) => CL(12:0/15:1(9Z)/22:1(11Z)/23:1(9Z))
2-MLCL(16:0/16:0/16:0/0:0) => CL(12:0/15:1(9Z)/22:1(9Z)/23:1(11Z))
2-MLCL(16:0/16:0/16:0/0:0) => CL(12:0/15:1(9Z)/22:1(9Z)/23:1(9Z))
2-MLCL(16:0/16:0/16:0/0:0) => CL(12:0/16:0/16:0/16:0)
2-MLCL(12:0/16:0/16:0/0:0) => CL(12:0/16:0/16:0/16:1(11Z))
2-MLCL(12:0/16:0/16:0/0:0) => CL(12:0/16:0/16:0/16:1(9Z))
2-MLCL(16:0/16:0/18:0/0:0) => CL(12:0/16:0/16:0/18:0)
2-MLCL(12:0/16:0/16:0/0:0) => CL(12:0/16:0/16:0/18:1(11Z))
2-MLCL(12:0/16:0/16:0/0:0) => CL(12:0/16:0/16:0/18:1(9Z))
2-MLCL(16:0/16:0/20:0/0:0) => CL(12:0/16:0/16:0/20:0)
2-MLCL(12:0/16:0/16:0/0:0) => CL(12:0/16:0/16:0/20:1(11Z))
2-MLCL(12:0/16:0/16:0/0:0) => CL(12:0/16:0/16:0/20:1(13Z))
2-MLCL(16:0/16:0/22:0/0:0) => CL(12:0/16:0/16:0/22:0)
2-MLCL(12:0/16:0/16:0/0:0) => CL(12:0/16:0/16:0/22:1(11Z))
2-MLCL(12:0/16:0/16:0/0:0) => CL(12:0/16:0/16:0/22:1(9Z))
2-MLCL(16:0/16:0/24:0/0:0) => CL(12:0/16:0/16:0/24:0)
2-MLCL(12:0/16:0/16:0/0:0) => CL(12:0/16:0/16:0/24:1(11Z))
2-MLCL(12:0/16:0/16:0/0:0) => CL(12:0/16:0/16:0/24:1(9Z))
2-MLCL(12:0/16:0/16:0/0:0) => CL(12:0/16:0/16:0/26:0)
2-MLCL(12:0/16:0/16:0/0:0) => CL(12:0/16:0/16:0/26:1(11Z))
2-MLCL(12:0/16:0/16:0/0:0) => CL(12:0/16:0/16:0/26:1(9Z))
2-MLCL(12:0/16:0/16:0/0:0) => CL(12:0/16:0/16:0/28:0)
2-MLCL(12:0/16:0/16:0/0:0) => CL(12:0/16:0/16:0/28:1(11Z))
2-MLCL(12:0/16:0/16:0/0:0) => CL(12:0/16:0/16:0/28:1(9Z))
2-MLCL(16:0/16:0/16:0/0:0) => CL(12:0/16:0/16:1(11Z)/16:1(11Z))
2-MLCL(16:0/16:0/16:0/0:0) => CL(12:0/16:0/16:1(11Z)/16:1(9Z))
2-MLCL(16:0/16:0/16:0/0:0) => CL(12:0/16:0/16:1(11Z)/18:0)
2-MLCL(16:0/16:0/16:0/0:0) => CL(12:0/16:0/16:1(11Z)/18:1(11Z))
2-MLCL(16:0/16:0/16:0/0:0) => CL(12:0/16:0/16:1(11Z)/18:1(9Z))
2-MLCL(16:0/16:0/16:0/0:0) => CL(12:0/16:0/16:1(11Z)/20:0)
2-MLCL(16:0/16:0/16:0/0:0) => CL(12:0/16:0/16:1(11Z)/20:1(11Z))
2-MLCL(16:0/16:0/16:0/0:0) => CL(12:0/16:0/16:1(11Z)/20:1(13Z))
2-MLCL(16:0/16:0/16:0/0:0) => CL(12:0/16:0/16:1(11Z)/22:0)
2-MLCL(16:0/16:0/16:0/0:0) => CL(12:0/16:0/16:1(11Z)/22:1(11Z))
2-MLCL(16:0/16:0/16:0/0:0) => CL(12:0/16:0/16:1(11Z)/22:1(9Z))
2-MLCL(16:0/16:0/16:0/0:0) => CL(12:0/16:0/16:1(11Z)/24:0)
2-MLCL(16:0/16:0/16:0/0:0) => CL(12:0/16:0/16:1(11Z)/24:1(11Z))
2-MLCL(16:0/16:0/16:0/0:0) => CL(12:0/16:0/16:1(11Z)/24:1(9Z))
2-MLCL(16:0/16:0/16:0/0:0) => CL(12:0/16:0/16:1(11Z)/26:0)
2-MLCL(16:0/16:0/16:0/0:0) => CL(12:0/16:0/16:1(11Z)/26:1(11Z))
2-MLCL(16:0/16:0/16:0/0:0) => CL(12:0/16:0/16:1(11Z)/26:1(9Z))
2-MLCL(16:0/16:0/16:0/0:0) => CL(12:0/16:0/16:1(11Z)/28:0)
2-MLCL(16:0/16:0/16:0/0:0) => CL(12:0/16:0/16:1(11Z)/28:1(11Z))
2-MLCL(16:0/16:0/16:0/0:0) => CL(12:0/16:0/16:1(11Z)/28:1(9Z))
2-MLCL(12:0/16:0/16:1(9Z)/0:0) => CL(12:0/16:0/16:1(9Z)/16:1(11Z))
2-MLCL(12:0/16:0/16:1(9Z)/0:0) => CL(12:0/16:0/16:1(9Z)/16:1(9Z))
2-MLCL(12:0/16:0/16:1(9Z)/0:0) => CL(12:0/16:0/16:1(9Z)/18:0)
2-MLCL(12:0/16:0/16:1(9Z)/0:0) => CL(12:0/16:0/16:1(9Z)/18:1(11Z))
2-MLCL(12:0/16:0/16:1(9Z)/0:0) => CL(12:0/16:0/16:1(9Z)/18:1(9Z))
2-MLCL(12:0/16:0/16:1(9Z)/0:0) => CL(12:0/16:0/16:1(9Z)/20:0)
2-MLCL(12:0/16:0/16:1(9Z)/0:0) => CL(12:0/16:0/16:1(9Z)/20:1(11Z))
2-MLCL(12:0/16:0/16:1(9Z)/0:0) => CL(12:0/16:0/16:1(9Z)/20:1(13Z))
2-MLCL(12:0/16:0/16:1(9Z)/0:0) => CL(12:0/16:0/16:1(9Z)/22:0)
2-MLCL(12:0/16:0/16:1(9Z)/0:0) => CL(12:0/16:0/16:1(9Z)/22:1(11Z))
2-MLCL(12:0/16:0/16:1(9Z)/0:0) => CL(12:0/16:0/16:1(9Z)/22:1(9Z))
2-MLCL(12:0/16:0/16:1(9Z)/0:0) => CL(12:0/16:0/16:1(9Z)/24:0)
2-MLCL(12:0/16:0/16:1(9Z)/0:0) => CL(12:0/16:0/16:1(9Z)/24:1(11Z))
2-MLCL(12:0/16:0/16:1(9Z)/0:0) => CL(12:0/16:0/16:1(9Z)/24:1(9Z))
2-MLCL(12:0/16:0/16:1(9Z)/0:0) => CL(12:0/16:0/16:1(9Z)/26:0)
2-MLCL(12:0/16:0/16:1(9Z)/0:0) => CL(12:0/16:0/16:1(9Z)/26:1(11Z))
2-MLCL(12:0/16:0/16:1(9Z)/0:0) => CL(12:0/16:0/16:1(9Z)/26:1(9Z))
2-MLCL(12:0/16:0/16:1(9Z)/0:0) => CL(12:0/16:0/16:1(9Z)/28:0)
2-MLCL(12:0/16:0/16:1(9Z)/0:0) => CL(12:0/16:0/16:1(9Z)/28:1(11Z))
2-MLCL(12:0/16:0/16:1(9Z)/0:0) => CL(12:0/16:0/16:1(9Z)/28:1(9Z))
2-MLCL(16:0/18:0/18:0/0:0) => CL(12:0/16:0/18:0/18:0)
2-MLCL(12:0/16:0/18:0/0:0) => CL(12:0/16:0/18:0/18:1(11Z))
2-MLCL(12:0/16:0/18:0/0:0) => CL(12:0/16:0/18:0/18:1(9Z))
2-MLCL(16:0/18:0/20:0/0:0) => CL(12:0/16:0/18:0/20:0)
2-MLCL(12:0/16:0/18:0/0:0) => CL(12:0/16:0/18:0/20:1(11Z))
2-MLCL(12:0/16:0/18:0/0:0) => CL(12:0/16:0/18:0/20:1(13Z))
2-MLCL(16:0/18:0/22:0/0:0) => CL(12:0/16:0/18:0/22:0)
2-MLCL(12:0/16:0/18:0/0:0) => CL(12:0/16:0/18:0/22:1(11Z))
2-MLCL(12:0/16:0/18:0/0:0) => CL(12:0/16:0/18:0/22:1(9Z))
2-MLCL(12:0/16:0/18:0/0:0) => CL(12:0/16:0/18:0/24:0)
2-MLCL(12:0/16:0/18:0/0:0) => CL(12:0/16:0/18:0/24:1(11Z))
2-MLCL(12:0/16:0/18:0/0:0) => CL(12:0/16:0/18:0/24:1(9Z))
2-MLCL(12:0/16:0/18:0/0:0) => CL(12:0/16:0/18:0/26:0)
2-MLCL(12:0/16:0/18:0/0:0) => CL(12:0/16:0/18:0/26:1(11Z))
2-MLCL(12:0/16:0/18:0/0:0) => CL(12:0/16:0/18:0/26:1(9Z))
2-MLCL(16:0/16:0/16:0/0:0) => CL(12:0/16:0/18:1(11Z)/18:1(11Z))
2-MLCL(16:0/16:0/16:0/0:0) => CL(12:0/16:0/18:1(11Z)/18:1(9Z))
2-MLCL(16:0/16:0/16:0/0:0) => CL(12:0/16:0/18:1(11Z)/20:0)
2-MLCL(16:0/16:0/16:0/0:0) => CL(12:0/16:0/18:1(11Z)/20:1(11Z))
2-MLCL(16:0/16:0/16:0/0:0) => CL(12:0/16:0/18:1(11Z)/20:1(13Z))
2-MLCL(16:0/16:0/16:0/0:0) => CL(12:0/16:0/18:1(11Z)/22:0)
2-MLCL(16:0/16:0/16:0/0:0) => CL(12:0/16:0/18:1(11Z)/22:1(11Z))
2-MLCL(16:0/16:0/16:0/0:0) => CL(12:0/16:0/18:1(11Z)/22:1(9Z))
2-MLCL(16:0/16:0/16:0/0:0) => CL(12:0/16:0/18:1(11Z)/24:0)
2-MLCL(16:0/16:0/16:0/0:0) => CL(12:0/16:0/18:1(11Z)/24:1(11Z))
2-MLCL(16:0/16:0/16:0/0:0) => CL(12:0/16:0/18:1(11Z)/24:1(9Z))
2-MLCL(16:0/16:0/16:0/0:0) => CL(12:0/16:0/18:1(11Z)/26:0)
2-MLCL(16:0/16:0/16:0/0:0) => CL(12:0/16:0/18:1(11Z)/26:1(11Z))
2-MLCL(16:0/16:0/16:0/0:0) => CL(12:0/16:0/18:1(11Z)/26:1(9Z))
2-MLCL(12:0/16:0/18:1(9Z)/0:0) => CL(12:0/16:0/18:1(9Z)/18:1(11Z))
2-MLCL(12:0/16:0/18:1(9Z)/0:0) => CL(12:0/16:0/18:1(9Z)/18:1(9Z))
2-MLCL(12:0/16:0/18:1(9Z)/0:0) => CL(12:0/16:0/18:1(9Z)/20:0)
2-MLCL(12:0/16:0/18:1(9Z)/0:0) => CL(12:0/16:0/18:1(9Z)/20:1(11Z))
2-MLCL(12:0/16:0/18:1(9Z)/0:0) => CL(12:0/16:0/18:1(9Z)/20:1(13Z))
2-MLCL(12:0/16:0/18:1(9Z)/0:0) => CL(12:0/16:0/18:1(9Z)/22:0)
2-MLCL(12:0/16:0/18:1(9Z)/0:0) => CL(12:0/16:0/18:1(9Z)/22:1(11Z))
2-MLCL(12:0/16:0/18:1(9Z)/0:0) => CL(12:0/16:0/18:1(9Z)/22:1(9Z))
2-MLCL(12:0/16:0/18:1(9Z)/0:0) => CL(12:0/16:0/18:1(9Z)/24:0)
2-MLCL(12:0/16:0/18:1(9Z)/0:0) => CL(12:0/16:0/18:1(9Z)/24:1(11Z))
2-MLCL(12:0/16:0/18:1(9Z)/0:0) => CL(12:0/16:0/18:1(9Z)/24:1(9Z))
2-MLCL(12:0/16:0/18:1(9Z)/0:0) => CL(12:0/16:0/18:1(9Z)/26:0)
2-MLCL(12:0/16:0/18:1(9Z)/0:0) => CL(12:0/16:0/18:1(9Z)/26:1(11Z))
2-MLCL(12:0/16:0/18:1(9Z)/0:0) => CL(12:0/16:0/18:1(9Z)/26:1(9Z))
2-MLCL(16:0/20:0/20:0/0:0) => CL(12:0/16:0/20:0/20:0)
2-MLCL(12:0/16:0/20:0/0:0) => CL(12:0/16:0/20:0/20:1(11Z))
2-MLCL(12:0/16:0/20:0/0:0) => CL(12:0/16:0/20:0/20:1(13Z))
2-MLCL(12:0/16:0/20:0/0:0) => CL(12:0/16:0/20:0/22:0)
2-MLCL(12:0/16:0/20:0/0:0) => CL(12:0/16:0/20:0/22:1(11Z))
2-MLCL(12:0/16:0/20:0/0:0) => CL(12:0/16:0/20:0/22:1(9Z))
2-MLCL(12:0/16:0/20:0/0:0) => CL(12:0/16:0/20:0/24:0)
2-MLCL(12:0/16:0/20:0/0:0) => CL(12:0/16:0/20:0/24:1(11Z))
2-MLCL(12:0/16:0/20:0/0:0) => CL(12:0/16:0/20:0/24:1(9Z))
2-MLCL(16:0/16:0/16:0/0:0) => CL(12:0/16:0/20:1(11Z)/20:1(11Z))
2-MLCL(16:0/16:0/16:0/0:0) => CL(12:0/16:0/20:1(11Z)/20:1(13Z))
2-MLCL(16:0/16:0/16:0/0:0) => CL(12:0/16:0/20:1(11Z)/22:0)
2-MLCL(16:0/16:0/16:0/0:0) => CL(12:0/16:0/20:1(11Z)/22:1(11Z))
2-MLCL(16:0/16:0/16:0/0:0) => CL(12:0/16:0/20:1(11Z)/22:1(9Z))
2-MLCL(16:0/16:0/16:0/0:0) => CL(12:0/16:0/20:1(11Z)/24:0)
2-MLCL(16:0/16:0/16:0/0:0) => CL(12:0/16:0/20:1(11Z)/24:1(11Z))
2-MLCL(16:0/16:0/16:0/0:0) => CL(12:0/16:0/20:1(11Z)/24:1(9Z))
2-MLCL(16:0/16:0/16:0/0:0) => CL(12:0/16:0/20:1(13Z)/20:1(11Z))
2-MLCL(16:0/16:0/16:0/0:0) => CL(12:0/16:0/20:1(13Z)/20:1(13Z))
2-MLCL(16:0/16:0/16:0/0:0) => CL(12:0/16:0/20:1(13Z)/22:0)
2-MLCL(16:0/16:0/16:0/0:0) => CL(12:0/16:0/20:1(13Z)/22:1(11Z))
2-MLCL(16:0/16:0/16:0/0:0) => CL(12:0/16:0/20:1(13Z)/22:1(9Z))
2-MLCL(16:0/16:0/16:0/0:0) => CL(12:0/16:0/20:1(13Z)/24:0)
2-MLCL(16:0/16:0/16:0/0:0) => CL(12:0/16:0/20:1(13Z)/24:1(11Z))
2-MLCL(16:0/16:0/16:0/0:0) => CL(12:0/16:0/20:1(13Z)/24:1(9Z))
2-MLCL(12:0/16:0/22:0/0:0) => CL(12:0/16:0/22:0/22:0)
2-MLCL(12:0/16:0/22:0/0:0) => CL(12:0/16:0/22:0/22:1(11Z))
2-MLCL(12:0/16:0/22:0/0:0) => CL(12:0/16:0/22:0/22:1(9Z))
2-MLCL(16:0/16:0/16:0/0:0) => CL(12:0/16:0/22:1(11Z)/22:1(11Z))
2-MLCL(16:0/16:0/16:0/0:0) => CL(12:0/16:0/22:1(11Z)/22:1(9Z))
2-MLCL(16:0/16:0/16:0/0:0) => CL(12:0/16:1(11Z)/16:1(9Z)/18:1(11Z))
2-MLCL(16:0/16:0/16:0/0:0) => CL(12:0/16:1(11Z)/16:1(9Z)/18:1(9Z))
2-MLCL(16:0/16:0/16:0/0:0) => CL(12:0/16:1(11Z)/16:1(9Z)/20:0)
2-MLCL(16:0/16:0/16:0/0:0) => CL(12:0/16:1(11Z)/16:1(9Z)/20:1(11Z))
2-MLCL(16:0/16:0/16:0/0:0) => CL(12:0/16:1(11Z)/16:1(9Z)/20:1(13Z))
2-MLCL(16:0/16:0/16:0/0:0) => CL(12:0/16:1(11Z)/16:1(9Z)/22:0)
2-MLCL(16:0/16:0/16:0/0:0) => CL(12:0/16:1(11Z)/16:1(9Z)/22:1(11Z))
2-MLCL(16:0/16:0/16:0/0:0) => CL(12:0/16:1(11Z)/16:1(9Z)/22:1(9Z))
2-MLCL(16:0/16:0/16:0/0:0) => CL(12:0/16:1(11Z)/16:1(9Z)/24:0)
2-MLCL(16:0/16:0/16:0/0:0) => CL(12:0/16:1(11Z)/16:1(9Z)/24:1(11Z))
2-MLCL(16:0/16:0/16:0/0:0) => CL(12:0/16:1(11Z)/16:1(9Z)/24:1(9Z))
2-MLCL(16:0/16:0/16:0/0:0) => CL(12:0/16:1(11Z)/16:1(9Z)/26:0)
2-MLCL(16:0/16:0/16:0/0:0) => CL(12:0/16:1(11Z)/16:1(9Z)/26:1(11Z))
2-MLCL(16:0/16:0/16:0/0:0) => CL(12:0/16:1(11Z)/16:1(9Z)/26:1(9Z))
2-MLCL(16:0/16:0/16:0/0:0) => CL(12:0/16:1(11Z)/16:1(9Z)/28:0)
2-MLCL(16:0/16:0/16:0/0:0) => CL(12:0/16:1(11Z)/16:1(9Z)/28:1(11Z))
2-MLCL(16:0/16:0/16:0/0:0) => CL(12:0/16:1(11Z)/16:1(9Z)/28:1(9Z))
2-MLCL(16:0/16:0/16:0/0:0) => CL(12:0/16:1(11Z)/18:0/18:0)
2-MLCL(16:0/16:0/16:0/0:0) => CL(12:0/16:1(11Z)/18:0/18:1(11Z))
2-MLCL(16:0/16:0/16:0/0:0) => CL(12:0/16:1(11Z)/18:0/18:1(9Z))
2-MLCL(16:0/16:0/16:0/0:0) => CL(12:0/16:1(11Z)/18:0/20:0)
2-MLCL(16:0/16:0/16:0/0:0) => CL(12:0/16:1(11Z)/18:0/20:1(11Z))
2-MLCL(16:0/16:0/16:0/0:0) => CL(12:0/16:1(11Z)/18:0/20:1(13Z))
2-MLCL(16:0/16:0/16:0/0:0) => CL(12:0/16:1(11Z)/18:0/22:0)
2-MLCL(16:0/16:0/16:0/0:0) => CL(12:0/16:1(11Z)/18:0/22:1(11Z))
2-MLCL(16:0/16:0/16:0/0:0) => CL(12:0/16:1(11Z)/18:0/22:1(9Z))
2-MLCL(16:0/16:0/16:0/0:0) => CL(12:0/16:1(11Z)/18:0/24:0)
2-MLCL(16:0/16:0/16:0/0:0) => CL(12:0/16:1(11Z)/18:0/24:1(11Z))
2-MLCL(16:0/16:0/16:0/0:0) => CL(12:0/16:1(11Z)/18:0/24:1(9Z))
2-MLCL(16:0/16:0/16:0/0:0) => CL(12:0/16:1(11Z)/18:0/26:0)
2-MLCL(16:0/16:0/16:0/0:0) => CL(12:0/16:1(11Z)/18:0/26:1(11Z))
2-MLCL(16:0/16:0/16:0/0:0) => CL(12:0/16:1(11Z)/18:0/26:1(9Z))
2-MLCL(16:0/16:0/16:0/0:0) => CL(12:0/16:1(11Z)/18:1(11Z)/18:1(11Z))
2-MLCL(16:0/16:0/16:0/0:0) => CL(12:0/16:1(11Z)/18:1(11Z)/18:1(9Z))
2-MLCL(16:0/16:0/16:0/0:0) => CL(12:0/16:1(11Z)/18:1(11Z)/20:0)
2-MLCL(16:0/16:0/16:0/0:0) => CL(12:0/16:1(11Z)/18:1(11Z)/20:1(11Z))
2-MLCL(16:0/16:0/16:0/0:0) => CL(12:0/16:1(11Z)/18:1(11Z)/20:1(13Z))
2-MLCL(16:0/16:0/16:0/0:0) => CL(12:0/16:1(11Z)/18:1(11Z)/22:0)
2-MLCL(16:0/16:0/16:0/0:0) => CL(12:0/16:1(11Z)/18:1(11Z)/22:1(11Z))
2-MLCL(16:0/16:0/16:0/0:0) => CL(12:0/16:1(11Z)/18:1(11Z)/22:1(9Z))
2-MLCL(16:0/16:0/16:0/0:0) => CL(12:0/16:1(11Z)/18:1(11Z)/24:0)
2-MLCL(16:0/16:0/16:0/0:0) => CL(12:0/16:1(11Z)/18:1(11Z)/24:1(11Z))
2-MLCL(16:0/16:0/16:0/0:0) => CL(12:0/16:1(11Z)/18:1(11Z)/24:1(9Z))
2-MLCL(16:0/16:0/16:0/0:0) => CL(12:0/16:1(11Z)/18:1(11Z)/26:0)
2-MLCL(16:0/16:0/16:0/0:0) => CL(12:0/16:1(11Z)/18:1(11Z)/26:1(11Z))
2-MLCL(16:0/16:0/16:0/0:0) => CL(12:0/16:1(11Z)/18:1(11Z)/26:1(9Z))
2-MLCL(16:0/16:0/16:0/0:0) => CL(12:0/16:1(11Z)/18:1(9Z)/18:1(11Z))
2-MLCL(16:0/16:0/16:0/0:0) => CL(12:0/16:1(11Z)/18:1(9Z)/18:1(9Z))
2-MLCL(16:0/16:0/16:0/0:0) => CL(12:0/16:1(11Z)/18:1(9Z)/20:0)
2-MLCL(16:0/16:0/16:0/0:0) => CL(12:0/16:1(11Z)/18:1(9Z)/20:1(11Z))
2-MLCL(16:0/16:0/16:0/0:0) => CL(12:0/16:1(9Z)/16:1(11Z)/22:0)
2-MLCL(16:0/16:0/16:0/0:0) => CL(12:0/16:1(9Z)/16:1(11Z)/22:1(11Z))
2-MLCL(16:0/16:0/16:0/0:0) => CL(12:0/16:1(9Z)/16:1(11Z)/22:1(9Z))
2-MLCL(16:0/16:0/16:0/0:0) => CL(12:0/16:1(9Z)/16:1(11Z)/24:0)
2-MLCL(16:0/16:0/16:0/0:0) => CL(12:0/16:1(9Z)/16:1(11Z)/24:1(11Z))
2-MLCL(16:0/16:0/16:0/0:0) => CL(12:0/16:1(9Z)/16:1(11Z)/24:1(9Z))
2-MLCL(16:0/16:0/16:0/0:0) => CL(12:0/16:1(9Z)/16:1(11Z)/26:0)
2-MLCL(16:0/16:0/16:0/0:0) => CL(12:0/16:1(9Z)/16:1(11Z)/26:1(11Z))
2-MLCL(16:0/16:0/16:0/0:0) => CL(12:0/16:1(9Z)/16:1(11Z)/26:1(9Z))
2-MLCL(16:0/16:0/16:0/0:0) => CL(12:0/16:1(9Z)/16:1(11Z)/28:0)
2-MLCL(16:0/16:0/16:0/0:0) => CL(12:0/16:1(9Z)/16:1(11Z)/28:1(11Z))
2-MLCL(16:0/16:0/16:0/0:0) => CL(12:0/16:1(9Z)/16:1(11Z)/28:1(9Z))
2-MLCL(12:0/16:1(9Z)/16:1(9Z)/0:0) => CL(12:0/16:1(9Z)/16:1(9Z)/16:1(11Z))
2-MLCL(12:0/16:1(9Z)/16:1(9Z)/0:0) => CL(12:0/16:1(9Z)/16:1(9Z)/16:1(9Z))
2-MLCL(12:0/16:1(9Z)/16:1(9Z)/0:0) => CL(12:0/16:1(9Z)/16:1(9Z)/18:0)
2-MLCL(12:0/16:1(9Z)/16:1(9Z)/0:0) => CL(12:0/16:1(9Z)/16:1(9Z)/18:1(11Z))
2-MLCL(12:0/16:1(9Z)/16:1(9Z)/0:0) => CL(12:0/16:1(9Z)/16:1(9Z)/18:1(9Z))
2-MLCL(12:0/16:1(9Z)/16:1(9Z)/0:0) => CL(12:0/16:1(9Z)/16:1(9Z)/20:0)
2-MLCL(12:0/16:1(9Z)/16:1(9Z)/0:0) => CL(12:0/16:1(9Z)/16:1(9Z)/20:1(11Z))
2-MLCL(12:0/16:1(9Z)/16:1(9Z)/0:0) => CL(12:0/16:1(9Z)/16:1(9Z)/20:1(13Z))
2-MLCL(12:0/16:1(9Z)/16:1(9Z)/0:0) => CL(12:0/16:1(9Z)/16:1(9Z)/22:0)
2-MLCL(12:0/16:1(9Z)/16:1(9Z)/0:0) => CL(12:0/16:1(9Z)/16:1(9Z)/22:1(11Z))
2-MLCL(12:0/16:1(9Z)/16:1(9Z)/0:0) => CL(12:0/16:1(9Z)/16:1(9Z)/22:1(9Z))
2-MLCL(12:0/16:1(9Z)/16:1(9Z)/0:0) => CL(12:0/16:1(9Z)/16:1(9Z)/24:0)
2-MLCL(12:0/16:1(9Z)/16:1(9Z)/0:0) => CL(12:0/16:1(9Z)/16:1(9Z)/24:1(11Z))
2-MLCL(12:0/16:1(9Z)/16:1(9Z)/0:0) => CL(12:0/16:1(9Z)/16:1(9Z)/24:1(9Z))
2-MLCL(12:0/16:1(9Z)/16:1(9Z)/0:0) => CL(12:0/16:1(9Z)/16:1(9Z)/26:0)
2-MLCL(12:0/16:1(9Z)/16:1(9Z)/0:0) => CL(12:0/16:1(9Z)/16:1(9Z)/26:1(11Z))
2-MLCL(12:0/16:1(9Z)/16:1(9Z)/0:0) => CL(12:0/16:1(9Z)/16:1(9Z)/26:1(9Z))
2-MLCL(12:0/16:1(9Z)/16:1(9Z)/0:0) => CL(12:0/16:1(9Z)/16:1(9Z)/28:0)
2-MLCL(12:0/16:1(9Z)/16:1(9Z)/0:0) => CL(12:0/16:1(9Z)/16:1(9Z)/28:1(11Z))
2-MLCL(12:0/16:1(9Z)/16:1(9Z)/0:0) => CL(12:0/16:1(9Z)/16:1(9Z)/28:1(9Z))
2-MLCL(12:0/16:1(9Z)/18:0/0:0) => CL(12:0/16:1(9Z)/18:0/18:0)
2-MLCL(12:0/16:1(9Z)/18:0/0:0) => CL(12:0/16:1(9Z)/18:0/18:1(11Z))
2-MLCL(12:0/16:1(9Z)/18:0/0:0) => CL(12:0/16:1(9Z)/18:0/18:1(9Z))
2-MLCL(12:0/16:1(9Z)/18:0/0:0) => CL(12:0/16:1(9Z)/18:0/20:0)
2-MLCL(12:0/16:1(9Z)/18:0/0:0) => CL(12:0/16:1(9Z)/18:0/20:1(11Z))
2-MLCL(12:0/16:1(9Z)/18:0/0:0) => CL(12:0/16:1(9Z)/18:0/20:1(13Z))
2-MLCL(12:0/16:1(9Z)/18:0/0:0) => CL(12:0/16:1(9Z)/18:0/22:0)
2-MLCL(12:0/16:1(9Z)/18:0/0:0) => CL(12:0/16:1(9Z)/18:0/22:1(11Z))
2-MLCL(12:0/16:1(9Z)/18:0/0:0) => CL(12:0/16:1(9Z)/18:0/22:1(9Z))
2-MLCL(12:0/16:1(9Z)/18:0/0:0) => CL(12:0/16:1(9Z)/18:0/24:0)
2-MLCL(12:0/16:1(9Z)/18:0/0:0) => CL(12:0/16:1(9Z)/18:0/24:1(11Z))
2-MLCL(12:0/16:1(9Z)/18:0/0:0) => CL(12:0/16:1(9Z)/18:0/24:1(9Z))
2-MLCL(12:0/16:1(9Z)/18:0/0:0) => CL(12:0/16:1(9Z)/18:0/26:0)
2-MLCL(12:0/16:1(9Z)/18:0/0:0) => CL(12:0/16:1(9Z)/18:0/26:1(11Z))
2-MLCL(12:0/16:1(9Z)/18:0/0:0) => CL(12:0/16:1(9Z)/18:0/26:1(9Z))
2-MLCL(16:0/16:0/16:0/0:0) => CL(12:0/16:1(9Z)/18:1(11Z)/18:1(11Z))
2-MLCL(16:0/16:0/16:0/0:0) => CL(12:0/16:1(9Z)/18:1(11Z)/18:1(9Z))
2-MLCL(16:0/16:0/16:0/0:0) => CL(12:0/16:1(9Z)/18:1(11Z)/20:0)
2-MLCL(16:0/16:0/16:0/0:0) => CL(12:0/16:1(9Z)/18:1(11Z)/20:1(11Z))
2-MLCL(16:0/16:0/16:0/0:0) => CL(12:0/16:1(9Z)/18:1(11Z)/20:1(13Z))
2-MLCL(16:0/16:0/16:0/0:0) => CL(12:0/16:1(9Z)/18:1(11Z)/22:0)
2-MLCL(16:0/16:0/16:0/0:0) => CL(12:0/16:1(9Z)/18:1(11Z)/22:1(11Z))
2-MLCL(16:0/16:0/16:0/0:0) => CL(12:0/16:1(9Z)/18:1(11Z)/22:1(9Z))
2-MLCL(16:0/16:0/16:0/0:0) => CL(12:0/16:1(9Z)/18:1(11Z)/24:0)
2-MLCL(16:0/16:0/16:0/0:0) => CL(12:0/16:1(9Z)/18:1(11Z)/24:1(11Z))
2-MLCL(16:0/16:0/16:0/0:0) => CL(12:0/16:1(9Z)/18:1(11Z)/24:1(9Z))
2-MLCL(16:0/16:0/16:0/0:0) => CL(12:0/16:1(9Z)/18:1(11Z)/26:0)
2-MLCL(16:0/16:0/16:0/0:0) => CL(12:0/16:1(9Z)/18:1(11Z)/26:1(11Z))
2-MLCL(16:0/16:0/16:0/0:0) => CL(12:0/16:1(9Z)/18:1(11Z)/26:1(9Z))
2-MLCL(12:0/16:1(9Z)/18:1(9Z)/0:0) => CL(12:0/16:1(9Z)/18:1(9Z)/18:1(11Z))
2-MLCL(12:0/16:1(9Z)/18:1(9Z)/0:0) => CL(12:0/16:1(9Z)/18:1(9Z)/18:1(9Z))
2-MLCL(12:0/16:1(9Z)/18:1(9Z)/0:0) => CL(12:0/16:1(9Z)/18:1(9Z)/20:0)
2-MLCL(12:0/16:1(9Z)/18:1(9Z)/0:0) => CL(12:0/16:1(9Z)/18:1(9Z)/20:1(11Z))
2-MLCL(12:0/16:1(9Z)/18:1(9Z)/0:0) => CL(12:0/16:1(9Z)/18:1(9Z)/20:1(13Z))
2-MLCL(12:0/16:1(9Z)/18:1(9Z)/0:0) => CL(12:0/16:1(9Z)/18:1(9Z)/22:0)
2-MLCL(12:0/16:1(9Z)/18:1(9Z)/0:0) => CL(12:0/16:1(9Z)/18:1(9Z)/22:1(11Z))
2-MLCL(12:0/16:1(9Z)/18:1(9Z)/0:0) => CL(12:0/16:1(9Z)/18:1(9Z)/22:1(9Z))
2-MLCL(12:0/16:1(9Z)/18:1(9Z)/0:0) => CL(12:0/16:1(9Z)/18:1(9Z)/24:0)
2-MLCL(12:0/16:1(9Z)/18:1(9Z)/0:0) => CL(12:0/16:1(9Z)/18:1(9Z)/24:1(11Z))
2-MLCL(12:0/16:1(9Z)/18:1(9Z)/0:0) => CL(12:0/16:1(9Z)/18:1(9Z)/24:1(9Z))
2-MLCL(12:0/16:1(9Z)/18:1(9Z)/0:0) => CL(12:0/16:1(9Z)/18:1(9Z)/26:0)
2-MLCL(12:0/16:1(9Z)/18:1(9Z)/0:0) => CL(12:0/16:1(9Z)/18:1(9Z)/26:1(11Z))
2-MLCL(12:0/16:1(9Z)/18:1(9Z)/0:0) => CL(12:0/16:1(9Z)/18:1(9Z)/26:1(9Z))
2-MLCL(16:0/16:0/16:0/0:0) => CL(12:0/16:1(9Z)/20:0/20:0)
2-MLCL(16:0/16:0/16:0/0:0) => CL(12:0/16:1(9Z)/20:0/20:1(11Z))
2-MLCL(16:0/16:0/16:0/0:0) => CL(12:0/16:1(9Z)/20:0/20:1(13Z))
2-MLCL(16:0/16:0/16:0/0:0) => CL(12:0/16:1(9Z)/20:0/22:0)
2-MLCL(16:0/16:0/16:0/0:0) => CL(12:0/16:1(9Z)/20:0/22:1(11Z))
2-MLCL(16:0/16:0/16:0/0:0) => CL(12:0/16:1(9Z)/20:0/22:1(9Z))
2-MLCL(16:0/16:0/16:0/0:0) => CL(12:0/16:1(9Z)/20:0/24:0)
2-MLCL(16:0/16:0/16:0/0:0) => CL(12:0/16:1(9Z)/20:0/24:1(11Z))
2-MLCL(16:0/16:0/16:0/0:0) => CL(12:0/16:1(9Z)/20:0/24:1(9Z))